Organism: Homo sapiens
Source: CollecTRI2
Regulator class: candidate transcription cofactor
Content: signed links from curated resources and from text mining of abstracts (ExTRI2); counts in brackets are statements of an increase or a decrease

Activated targets (2):
- DNAH8 (dynein axonemal heavy chain 8): ExTRI2; PMID 24003121
- TP53 (tumor protein p53): ExTRI2 (7 up, 3 down); PMID 22391559, 24043769, 24074450, 23246961, 21943668, 37665724

Repressed targets (7):
- MYC (MYC proto-oncogene, bHLH transcription factor): ExTRI2 (1 up, 4 down); PMID 23775087
- S100A8 (S100 calcium binding protein A8): ExTRI2 (0 up, 3 down); PMID 30651631, 26878232
- NUCLEOLIN (nucleolin multifunctional protein): ExTRI2; PMID 23775087
- CYFIP2 (cytoplasmic FMR1 interacting protein 2): ExTRI2; PMID 23275536
- MMP9 (matrix metallopeptidase 9): ExTRI2; PMID 31540902
- CFLAR (CASP8 and FADD like apoptosis regulator): ExTRI2; PMID 23275536
- S100A9 (S100 calcium binding protein A9): ExTRI2; PMID 26878232

Targets with no sign in the literature, given a positive sign by the database's default rules (4):
- S100A4 (S100 calcium binding protein A4): ExTRI2; PMID 34261921
- RET (ret proto-oncogene): ExTRI2; PMID 34261921
- ASNS (asparagine synthetase (glutamine-hydrolyzing)): ExTRI2; PMID 34261921
- MDM2 (MDM2 proto-oncogene): ExTRI2; PMID 22391559

Regulator: RPS14 (ribosomal protein S14)
